adenine and adenosine salvage I (P121-PWY)

Organism: Pseudomonas aeruginosa PAO1
Source: PAMDB

Proteins:
Adenine phosphoribosyltransferase (apt, PA1543)

Metabolites:
diphosphate; AMP; 5-phospho-alpha-D-ribose+1-diphosphate; phosphate; adenosine; adenine; alpha-D-ribose-1-phosphate